Drug: Cefdinir monohydrate
KEGG drug D11571

Properties:
* Formula: C14H13N5O5S2. H2O
* Exact mass: 413.0464
* Mol weight: 413.43

Efficacy:
* Antibacterial, Cell wall biosynthesis inhibitor

Diseases:
* Pharyngitis/tonsillitis

Targets:
* penicillin binding protein

Class:
* Antibacterial
* DG01710  beta-Lactam antibiotic
* DG01714  Cephalosporin skeleton group
* DG01488  Cephem
* DG01776  Third-generation cephalosporin
* DG01804  Oxyimino beta-lactam

Classification:
* Anatomical Therapeutic Chemical (ATC) classification > J ANTIINFECTIVES FOR SYSTEMIC USE > J01 ANTIBACTERIALS FOR SYSTEMIC USE > J01D OTHER BETA-LACTAM ANTIBACTERIALS > J01DD Third-generation cephalosporins > J01DD15 Cefdinir
* Drug groups > Antibacterial > DG01710  beta-Lactam antibiotic > DG01714  Cephalosporin skeleton group > DG01488  Cephem > DG03053  Cefdinir
* Drug groups > Antibacterial > DG01776  Third-generation cephalosporin > DG03053  Cefdinir
* Drug groups > Antibacterial > DG01804  Oxyimino beta-lactam > DG03053  Cefdinir
* Drug classes > Antibacterial > DG01488  Cephem
* Antimicrobials > Antibacterials > Cell wall biosynthesis inhibitor, beta-lactam > Third-generation cephalosporin

Comment:
* ATC code: J01DD15
* Chemical structure group: DG03053
* Product (DG03053): D00917<JP/US> D11571<US>

Cross-references:
* CAS: 213978-34-8
* PubChem: 384585546
